Brevetoxin A
KEGG compound C16839

Properties:
- Formula: C49H70O13
- Exact mass: 866.4816
- Mol weight: 867.0723

Classification:
- Natural toxins > Marine biotoxins > Neurotoxic Shellfish Poison; NSP > Cyclic polyethers

Cross-references:
- CAS: 98112-41-5
- PubChem: 96023363
- ChEBI: 61250
- KNApSAcK: C00042300
- NIKKAJI: J139.288C
